Organism: Homo sapiens
Source: CORUM
Cell line: HeLa cells
Purification: two hybrid; coimmunoprecipitation
Reference: PMID 11714715

Subunits (2):
- PPARGC1A (PPARG coactivator 1 alpha): Peroxisome proliferator-activated receptor gamma coactivator 1-alpha
- RXRA (retinoid X receptor alpha): Retinoic acid receptor RXR-alpha

Complex: PPARGC1A-RXRA complex
Formation of the PPARGC1A-RXRA complex is enhanced by the RXRA agonist 9-cis-retinoic acid.
Synonyms: PGC1-RXRA complex
Functions: nucleus; positive regulation of DNA-templated transcription; cellular response to retinoic acid
Drugs: Using luciferase reporter gene experiments in HeLa cells, it was shown that alitretinoin (9-cis-retinoic acid) increases the activity of the PPARGC1A-RXRA complex (PMID: 11714715).
